Network of metabolic pathways leading from Suc  (orange, top left) to the volatile phenylpropanoids, phenylpropenes,  and terpenoids formed in EMX-1 basil peltate glands (outlined with  yellow backgrounds)
An Investigation of the Storage and Biosynthesis of  Phenylpropenes in Sweet Basil. David R. Gang, et al. Plant Physiol. 2001 Feb;125(2):539-555. PMC64856, F9

Network of metabolic pathways leading from Suc (orange, top left) to the volatile phenylpropanoids, phenylpropenes, and terpenoids formed in EMX-1 basil peltate glands (outlined with yellow backgrounds). Blue, Enzymes for which cDNAs have been identified in the basil peltate gland EST database, with the relative proportions in the database indicated in parentheses. Black, Known enzymes for which cDNAs have not yet been identified in the database. Red with brackets, Proposed enzymes in phenylpropene pathway for which genes are yet to be identified. Dashed lines, Hypothesized conversions. Green, SAM, an important substrate for phenylpropene biosynthesis.

Text mining of the figure suggests these Homo sapiens genes: PPY, KLHL27, HP, CAD, COMT
